Bendamustine
KEGG drug group DG00678

Class
* Antineoplastic
* DG01677  Alkylating agent
* DG01678  Nitrogen mustard analog

Members
* D07501  Bendamustine (INN)
* D07085  Bendamustine hydrochloride (JAN/USAN)  <JP/US>
* D11661  Bendamustine hydrochloride hydrate (JAN)  <JP>

Comment
* ATC code: L01AA09
